MNXR205833: reaction in the MetaNetX namespace

Reaction: PMF [side 1] + Isolecyl-Tryptophanyl-Tyrosine [side 1] = PMF [side 2] + Isolecyl-Tryptophanyl-Tyrosine [side 2]
Mass and charge balanced. Transport between compartments.

The same reaction in each source database:
- VMH ILETRPTYRt: h [extracellular] + Isolecyl-Tryptophanyl-Tyrosine [extracellular] => h [cytosol] + Isolecyl-Tryptophanyl-Tyrosine [cytosol]
